Text mining of the figure suggests these Homo sapiens genes: TLR4, STAT3, PBX1, CUL2, EPO, TERC, PDK1, PFKL, GAPDH, ALDOA, ENO1, LDHA, MT-CO2, CDC42, SRC, BAD

Caption: (A) HIF-1 signaling pathway from KEGG, (B) VEGF signaling pathway from KEGG. HIF-1 = hypoxia-inducible factor 1α, KEGG = Kyoto encyclopedia of genes and genomes, VEGF = vascular endothelial growth factor
Paper: Bu Yang Huan Wu Decoction controls synovitis via HIF-1/VEGF signaling for osteoarthritis therapy. Xue Li, et al. Medicine (Baltimore). 2025 Oct 31;104(44). PMC12582717, F7
Pathway figure: HIF-1 signaling pathway from KEGG, (B) VEGF signaling pathway from KEGG
